Setd1a (MGI:MGI:2446244)
Organism: Mus musculus
Type: Gene Ontology causal activity model

Annotated activities:
- Setd1a has histone H3K4 methyltransferase activity [PMID 24550110]
- Setd1a acts causally upstream of or within positive regulation of neural precursor cell proliferation [PMID 24550110]
- Setd1a acts causally upstream of or within stem cell population maintenance [PMID 24550110]
- Setd1a acts causally upstream of or within positive regulation of stem cell proliferation (occurs in embryonic stem cell) [PMID 24550110]
Other statements:
- Setd1a (located in nucleus (part of inner cell mass)) [PMID 24550110]
- Setd1a (located in nucleus (part of trophectoderm)) [PMID 24550110]
- Setd1a (located in nucleus) [PMID 17500065]
- Setd1a (part of histone methyltransferase complex) [PMID 17500065]